Reaction: NADP(+) (MNXM5) + 4alpha-carboxy-4beta-methyl-5alpha-cholest-7-ene-3beta-ol (MNXM740839) + H2O (WATER) = 3beta-hydroxy-4beta-methyl-5alpha-cholest-7-ene-4alpha-carbaldehyde (MNXM726155) + O2 (MNXM735438) + NADPH (MNXM738702)
Mass and charge balanced.
Compounds:
- NADP(+) (MNXM5; chebi:58349), C21H25N7O17P3, charge -3, SMILES NC(=O)C1=CC=C[N+]([C@@H]2O[C@H](COP(=O)([O-])OP(=O)([O-])OC[C@H]3O[C@@H](N4C=NC5=C4N=CN=C5N)[C@H](OP(=O)([O-])[O-])[C@@H]3O)[C@@H](O)[C@H]2O)=C1
- 4alpha-carboxy-4beta-methyl-5alpha-cholest-7-ene-3beta-ol (MNXM740839; chebi:58387), C29H47O3, charge -1, SMILES CC(C)CCC[C@@H](C)[C@H]1CC[C@H]2C3=CC[C@@H]4[C@](C)(CC[C@H](O)[C@@]4(C)C(=O)[O-])[C@H]3CC[C@]12C
- H2O (WATER; mnx:WATER), H2O, charge 0, SMILES [H]O[H]
- 3beta-hydroxy-4beta-methyl-5alpha-cholest-7-ene-4alpha-carbaldehyde (MNXM726155; chebi:16286), C29H48O2, charge 0, SMILES CC(C)CCC[C@@H](C)[C@H]1CC[C@H]2C3=CC[C@H]4[C@](C)(C=O)[C@@H](O)CC[C@]4(C)[C@H]3CC[C@]12C
- O2 (MNXM735438; chebi:15379), O2, charge 0, SMILES O=O
- NADPH (MNXM738702; chebi:57783), C21H26N7O17P3, charge -4, SMILES NC(=O)C1=CN([C@@H]2O[C@H](COP(=O)([O-])OP(=O)([O-])OC[C@H]3O[C@@H](N4C=NC5=C4N=CN=C5N)[C@H](OP(=O)([O-])[O-])[C@@H]3O)[C@@H](O)[C@H]2O)C=CC1

The same reaction in each source database:
- ModelSEED: NADPH + O2 + 3beta-Hydroxy-4beta-methyl-5alpha-cholest-7-ene-4alpha-carbaldehyde = H2O + NADP + 3beta-Hydroxy-4beta-methyl-5alpha-cholest-7-ene-4alpha-carboxylate

Names: 4,4-dimethyl-5a-cholest-7-en-3b-ol,hydrogen-donor:oxygen oxidoreductase (hydroxylating); 4,4-dimethyl-5alpha-cholest-7-en-3beta-ol,NAD(P)H:oxygen oxidoreductase (hydroxylating); 4,4-dimethyl-5alpha-cholest-7-en-3beta-ol,hydrogen-donor:oxygen oxidoreductase (hydroxylating); 4-methylsterol oxidase; R05738; methylsterol hydroxylase; methylsterol monooxygenase; RXN-6269.r.maizeexp.NADP_NADPH
EC numbers: 1.14.13.72 (Transferred entry: 1.14.18.9)
Source identifiers: ModelSEED rxn04003, ModelSEED rxn38401
MetaNetX MNXR109794
